Pathway figure: Schematic diagram showing the signaling pathways leading to METH- and gp120-induced autophagy
Paper: Methamphetamine potentiates HIV-1 gp120-mediated autophagy via Beclin-1 and Atg5/7 as a pro-survival response in astrocytes. Lu Cao, et al. Cell Death Dis. 2016 Oct;7(10):e2425. PMC5133984, Figure 6
Possible Homo sapiens genes, matched automatically to the figure's text: MTOR, ATG5, ATG7

Caption: Schematic diagram showing the signaling pathways leading to METH- and gp120-induced autophagy. METH interacts with mGluR5 and opioid receptors and induce autophagy. METH and gp120 inhibit Akt, which in turn suppresses downstream signal mTOR, and activates Beclin-1- and Atg5/7-dependent autophagy pathway. METH and gp120 coordinate to induce cell death, which is exacerbated when autophagy is inhibited
